Organism: Equus caballus (Horse)

Member: Cytosolic phospholipase A2, gene PLA2G4A, UniProt O77793, EC 3.1.1.4, 3.1.1.5
  a 1,2-diacyl-sn-glycero-3-phosphocholine + H2O => a 1-acyl-sn-glycero-3-phosphocholine + a fatty acid + H(+) [RHEA:15801]
  a 1-O-alkyl-2-acyl-sn-glycero-3-phosphocholine + H2O => a 1-O-alkyl-sn-glycero-3-phosphocholine + a fatty acid + H(+) [RHEA:36231]
  a 1-acyl-sn-glycero-3-phosphocholine + H2O => sn-glycerol 3-phosphocholine + a fatty acid + H(+) [RHEA:15177]
  1-hexadecanoyl-2-(5Z,8Z,11Z,14Z-eicosatetraenoyl)-sn-glycero-3-phosphocholine + H2O => 1-hexadecanoyl-sn-glycero-3-phosphocholine + (5Z,8Z,11Z,14Z)-eicosatetraenoate + H(+) [RHEA:40427]
  1,2-di-(5Z,8Z,11Z,14Z-eicosatetraenoyl)-sn-glycero-3-phosphocholine + H2O => 1-(5Z,8Z,11Z,14Z-eicosatetraenoyl)-sn-glycero-3-phosphocholine + (5Z,8Z,11Z,14Z)-eicosatetraenoate + H(+) [RHEA:41075]
  1-octadecanoyl-2-(5Z,8Z,11Z,14Z-eicosatetraenoyl)-sn-glycero-3-phosphocholine + H2O => 1-octadecanoyl-sn-glycero-3-phosphocholine + (5Z,8Z,11Z,14Z)-eicosatetraenoate + H(+) [RHEA:40519]
  1-hexadecanoyl-2-(9Z,12Z-octadecadienoyl)-sn-glycero-3-phosphocholine + H2O => (9Z,12Z)-octadecadienoate + 1-hexadecanoyl-sn-glycero-3-phosphocholine + H(+) [RHEA:40811]
  1-octadecanoyl-2-(9Z,12Z,15Z-octadecatrienoyl)-sn-glycero-3-phosphocholine + H2O => (9Z,12Z,15Z)-octadecatrienoate + 1-octadecanoyl-sn-glycero-3-phosphocholine + H(+) [RHEA:41307]
  1-(5Z,8Z,11Z,14Z-eicosatetraenoyl)-2-hexadecanoyl-sn-glycero-3-phosphocholine + H2O => 1-(5Z,8Z,11Z,14Z-eicosatetraenoyl)-sn-glycero-3-phosphocholine + hexadecanoate + H(+) [RHEA:41071]
  1-O-hexadecyl-2-(5Z,8Z,11Z,14Z)-eicosatetraenoyl-sn-glycero-3-phosphocholine + H2O => 1-O-hexadecyl-sn-glycero-3-phosphocholine + (5Z,8Z,11Z,14Z)-eicosatetraenoate + H(+) [RHEA:41067]
  1,2-di-(9Z-octadecenoyl)-sn-glycero-3-phospho-(1'-sn-glycerol) + H2O => 1-(9Z-octadecenoyl)-sn-glycero-3-phospho-(1'-sn-glycerol) + (9Z)-octadecenoate + H(+) [RHEA:41123]
  1-octadecanoyl-2-(5Z,8Z,11Z,14Z-eicosatetraenoyl)-sn-glycero-3-phosphate + H2O => 1-octadecanoyl-sn-glycero-3-phosphate + (5Z,8Z,11Z,14Z)-eicosatetraenoate + H(+) [RHEA:40451]
  1-hexadecanoyl-sn-glycero-3-phosphocholine + H2O => sn-glycerol 3-phosphocholine + hexadecanoate + H(+) [RHEA:40435]
  2-(prostaglandin E2)-sn-glycero-3-phosphoethanolamine + H2O => sn-glycero-3-phosphoethanolamine + prostaglandin E2 + H(+) [RHEA:53704]
  2-[(15S)-hydroxy-(5Z,8Z,11Z,13E)-eicosatetraenoyl]-sn-glycero-3-phosphocholine + H2O => (15S)-hydroxy-(5Z,8Z,11Z,13E)-eicosatetraenoate + sn-glycerol 3-phosphocholine + H(+) [RHEA:53700]
  2-[(15R)-hydroxy-(5Z,8Z,11Z,13E)-eicosatetraenoyl]-sn-glycero-3-phosphocholine + H2O => (15R)-hydroxy-(5Z,8Z,11Z,13E)-eicosatetraenoate + sn-glycerol 3-phosphocholine + H(+) [RHEA:53696]
  2-(prostaglandin E2)-sn-glycero-3-phosphocholine + H2O => prostaglandin E2 + sn-glycerol 3-phosphocholine + H(+) [RHEA:53692]
  2-[(11R)-hydroxy-(5Z,8Z,12E,14Z)-eicosatetraenoyl]-sn-glycero-3-phosphocholine + H2O => (11R)-hydroxy-(5Z,8Z,12E,14Z)-eicosatetraenoate + sn-glycerol 3-phosphocholine + H(+) [RHEA:53688]
  1-(5Z,8Z,11Z,14Z-eicosatetraenoyl)-2-O-hexadecyl-sn-glycero-3-phosphocholine + H2O => 2-O-hexadecyl-sn-glycero-3-phosphocholine + (5Z,8Z,11Z,14Z)-eicosatetraenoate + H(+) [RHEA:41271]
  1-octadecanoyl-2-(5Z,8Z,11Z,14Z-eicosatetraenoyl)-sn-glycero-3-phosphocholine + glycerol => 1-(5Z,8Z,11Z,14Z-eicosatetraenoyl)-glycerol + 1-octadecanoyl-sn-glycero-3-phosphocholine [RHEA:41099]
  1-octadecanoyl-2-(9Z,12Z,15Z-octadecatrienoyl)-sn-glycero-3-phosphocholine + glycerol => 1-(9Z,12Z,15Z-octadecatrienoyl)-glycerol + 1-octadecanoyl-sn-glycero-3-phosphocholine [RHEA:41087]
  Regulation: Activated by cytosolic calcium, which is necessary for binding to membrane lipids. Activated by phosphorylation in response to mitogenic stimuli.
  Location: Cytoplasm. Golgi apparatus membrane. Nucleus envelope
  Function: Has primarily calcium-dependent phospholipase and lysophospholipase activities, with a major role in membrane lipid remodeling and biosynthesis of lipid mediators of the inflammatory response (By similarity). Plays an important role in embryo implantation and parturition through its ability to trigger prostanoid production (By similarity). Preferentially hydrolyzes the ester bond of the fatty acyl group attached at sn-2 position of phospholipids (phospholipase A2 activity). Selectively hydrolyzes sn-2 arachidonoyl group from membrane phospholipids, providing the precursor for eicosanoid biosynthesis via the cyclooxygenase pathway. In an alternative pathway of eicosanoid biosynthesis, hydrolyzes sn-2 fatty acyl chain of eicosanoid lysophospholipids to release free bioactive eicosanoids. Hydrolyzes the ester bond of the fatty acyl group attached at sn-1 position of phospholipids (phospholipase A1 activity) only if an ether linkage rather than an ester linkage is present at the sn-2 position. This hydrolysis is not stereospecific. Has calcium-independent phospholipase A2 and lysophospholipase activities in the presence of phosphoinositides. Has O-acyltransferase activity. Catalyzes the transfer of fatty acyl chains from phospholipids to a primary hydroxyl group of glycerol (sn-1 or sn-3), potentially contributing to monoacylglycerol synthesis (By similarity).
  Evidence for the pathway: by similarity

Pathway: glycerophospholipid metabolism (membrane lipid metabolism) in Equus caballus (Horse).
